Kinetic measurements of one enzymatic reaction
Spinacia oleracea: enzyme, PETH (P00455). Source: Association of ferredoxin-NADP+ reductase with NADP(H) specificity and oxidation-reduction properties (PMID 3755438).
  - forward direction

Reaction: Adenosine 2',5'-bisphosphate + Ferredoxin-NADP(H) reductase <-> Enzyme-ligand complex (SABIO-RK)